iminosuccinate reductase
Rhea reaction RHEA:42440

Enzyme classification: EC 1.4.1.29, iminosuccinate reductase
Equation: L-aspartate + NAD(+) = iminosuccinate + NADH + H(+)
Left side:
- L-aspartate [L-aspartate(1−)]: CHEBI:29991; formula C4H6NO4, charge -1; SMILES [NH3+][C@@H](CC(=O)[O-])C(=O)[O-]
- NAD(+) [NAD(1−)]: CHEBI:57540; formula C21H26N7O14P2, charge -1; SMILES NC(=O)c1ccc[n+]([C@@H]2O[C@H](COP(=O)([O-])OP(=O)([O-])OC[C@H]3O[C@@H](n4cnc5c(N)ncnc54)[C@H](O)[C@@H]3O)[C@@H](O)[C@H]2O)c1
Right side:
- iminosuccinate [iminoaspartate(1−)]: CHEBI:77875; formula C4H4NO4, charge -1; SMILES [NH2+]=C(CC(=O)[O-])C(=O)[O-]
- NADH [NADH(2−)]: CHEBI:57945; formula C21H27N7O14P2, charge -2; SMILES NC(=O)C1=CN([C@@H]2O[C@H](COP(=O)([O-])OP(=O)([O-])OC[C@H]3O[C@@H](n4cnc5c(N)ncnc54)[C@H](O)[C@@H]3O)[C@@H](O)[C@H]2O)C=CC1
- H(+) [hydron]: CHEBI:15378; formula H, charge 1; SMILES [H+]
Reaction SMILES (left to right): [NH3+][C@@H](CC(=O)[O-])C(=O)[O-].NC(=O)C1=CC=C[N+]([C@@H]2O[C@H](COP(=O)([O-])OP(=O)([O-])OC[C@H]3O[C@@H](N4C=NC5=C4N=CN=C5N)[C@H](O)[C@@H]3O)[C@@H](O)[C@H]2O)=C1>>[NH2+]=C(CC(=O)[O-])C(=O)[O-].NC(=O)C1=CN([C@@H]2O[C@H](COP(=O)([O-])OP(=O)([O-])OC[C@H]3O[C@@H](N4C=NC5=C4N=CN=C5N)[C@H](O)[C@@H]3O)[C@@H](O)[C@H]2O)C=CC1.[H+]
Status: approved, chemically balanced.
Cross-references: MetaCyc RXN-22981; KEGG R07410
Comment: RHEA:42440 part of RHEA:11788

Enzymes curated in Swiss-Prot (1 proteins, 1 organisms):
- Paracoccus denitrificans (strain Pd 1222): bhcD, Iminosuccinate reductase (A1B8Z0; physiological direction right-to-left; experimental; PMID:31723261)

Literature: PMID:17651440, PMID:31723261, PMID:16731057, PMID:21468714, PMID:12496312, PMID:22120624
